# cx3c chemokine
Organism: Homo sapiens
Source: HGNC, functional category of intercellular communication
Parent category: receptor

Members (1):
- CX3CR1